MNXR179162: Transaldolase

Reaction: beta-D-fructose 6-phosphate (MNXM1107898) + D-erythrose 4-phosphate (MNXM258) = sn-glycero-3-phospho-1D-myo-inositol (MNXM1517) + D-sedoheptulose 7-phosphate (MNXM733314)
Not balanced or not checked.
Compounds:
- beta-D-fructose 6-phosphate (MNXM1107898; chebi:57634), C6H11O9P, charge -2, SMILES O=P([O-])([O-])OC[C@H]1O[C@](O)(CO)[C@@H](O)[C@@H]1O
- D-erythrose 4-phosphate (MNXM258; chebi:16897), C4H7O7P, charge -2, SMILES O=C[C@H](O)[C@H](O)COP(=O)([O-])[O-]
- sn-glycero-3-phospho-1D-myo-inositol (MNXM1517; chebi:58444), C9H18O11P, charge -1, SMILES O=P([O-])(OC[C@H](O)CO)O[C@@H]1[C@H](O)[C@H](O)[C@@H](O)[C@H](O)[C@H]1O
- D-sedoheptulose 7-phosphate (MNXM733314; chebi:57483), C7H13O10P, charge -2, SMILES O=C(CO)[C@@H](O)[C@H](O)[C@H](O)[C@H](O)COP(=O)([O-])[O-]

The same reaction in each source database:
- ModelSEED rxn30198 (Transaldolase; TAL1): Sedoheptulose7-phosphate + sn-glycero-3-Phospho-1-inositol = D-fructose-6-phosphate + D-Erythrose4-phosphate
